MNXR172298: GDP-L-fucose synthase

Reaction: GDP-fucose synthase (MNXM1099748) + NADPH (MNXM738702) = Enzyme-ligand complex (MNXM162296)
Not balanced or not checked.
Compounds:
- GDP-fucose synthase (MNXM1099748; sabiorkM:30240)
- NADPH (MNXM738702; chebi:57783), C21H26N7O17P3, charge -4, SMILES NC(=O)C1=CN([C@@H]2O[C@H](COP(=O)([O-])OP(=O)([O-])OC[C@H]3O[C@@H](N4C=NC5=C4N=CN=C5N)[C@H](OP(=O)([O-])[O-])[C@@H]3O)[C@@H](O)[C@H]2O)C=CC1
- Enzyme-ligand complex (MNXM162296; sabiorkM:29030)
EC numbers: 1.1.1.271 (GDP-L-fucose synthase)

The same reaction in each source database:
- SABIO-RK 14434: NADPH + GDP-fucose synthase = Enzyme-ligand complex
